Pathway figure: Jak1-STAT3 pathway in gastric cancer
Paper: Targeting interleukin-6 as a strategy to overcome stroma-induced resistance to chemotherapy in gastric cancer. In-Hye Ham, et al. Mol Cancer. 2019;18:68. PMC6441211, F6

Caption: Schematic figure for present study. Cancer-associated fibroblast (CAF)-induced interleukin-6 (IL-6) activates the Jak1-STAT3 pathway in gastric cancer cells via paracrine signaling, which allows tumor cells to increasingly oppose apoptosis and increase their survival and resistance to chemotherapy. Tocilizumab, a humanized monoclonal anti-IL-6R antibody that is an FDA-approved drug, inhibits the CAF-induced activation of the Jak1-STAT3 signaling pathway in gastric cancer cells and consequently increases the efficacy of chemotherapeutic drugs
